Curated chemical-gene interactions, Comparative Toxicogenomics Database
Organism: organism not stated

The compound results in decreased activity of protein:
- AHR (PMID 30203000)

Interactions in context:
- the compound binds to and results in decreased activity of AHR protein (PMID 22553215)

Compound: N-(2-(3H-indol-3-yl)ethyl)-9-isopropyl-2-(5-methyl-3-pyridyl)purin-6-amine (MeSH C560625)
